Relations of Homo sapiens 3-methyleneindolenine in Comparative Toxicogenomics Database, through Pathway Commons

3-methyleneindolenine is produced from skatole [PMID 10383923].